Text mining of the figure suggests these Homo sapiens genes: IRF1, IFNAR1, IFNK, IFNAR2, JAK2, TYK2, JAK1
Text mining of the figure suggests these Mus musculus genes: Ifna, Irf1, Ifnar1, Ifnk, Ifne, Ifnar2, Irf9, Jak2, Tyk2, Jak1, Stat2, Stat1

Caption: A. Epithelial (Epith) cells are the main source of type III IFNs. Macrophage (Mac), monocytes (Mo) and dendritic cells (DC) can also produce type III IFNs, but primarily produce IFN-αs. IFN-λs act on epithelial cells and tissue-residing neutrophils (Neut), dendritic cells and macrophages, and B cells and plasmacytoid DCs in blood. Most cell types in tissue and in blood including T, B, NK, dendritic, stromal and endothelial cells, Intraepithelial lymphocytes (IEL), macrophages and neutrophils, but not mucosa-lining epithelial cells respond to type I IFNs. B. IRF3, IRF7 and NF-κB are the key transcription factors regulating IFN expression. IRF1 and MAPK signaling has a stronger regulatory effects on type III IFN then on type I IFN production. All type I and all type III IFNs engage distinct IFN-type-specific receptor complexes, but signal through the JAK-STAT pathway resulting in the activation of the same ISGF3 transcription complex and expression of ISGs many of which encode proteins with antiviral functions. Some activities of type III IFNs are also regulated through MAPK signaling and JAK2 involvement.
Paper: Type III IFNs: Beyond antiviral protection. Sergei V. Kotenko, et al. Semin Immunol. ;43:101303-101303. PMC7141597, F1
Pathway figure: Division of labor between type I and type III IFNs in antiviral response
